Cutin, suberine and wax biosynthesis (pathway)

ModelSEED model template for mycobacteria. Each reaction is followed by the functional roles that bring it into a model.

NADPH + O2 + H+ + Palmitate => H2O + NADP + 16-Hydroxypalmitate (rxn16289; gapfilling)
Feruloyl-CoA + 16-Hydroxypalmitate => CoA + 16-Feruloyloxypalmitate (rxn15971; gapfilling)
NADPH + O2 + H+ + Oleate => H2O + NADP + 18-Hydroxyoleate (rxn16290; gapfilling)
18-Hydroxyoleate => 2 H+ + 18-Oxooleate (rxn16293; gapfilling)
18-Oxooleate => Octadec-9-ene-1,18-dioic-acid (rxn16296; gapfilling)
NADPH + O2 + H+ + Docosanoate => H2O + NADP + 22-Hydroxydocosanoate (rxn16292; gapfilling)
22-Hydroxydocosanoate => 2 H+ + 22-Oxo-docosanoate (rxn16294; gapfilling)
22-Oxo-docosanoate => Docosanedioate (rxn16297; gapfilling)
Oleate + Lipid hydroperoxide => Alcohol + cis-9,10-Epoxystearic acid (rxn16302; gapfilling)
NADPH + O2 + H+ + cis-9,10-Epoxystearic acid => H2O + NADP + 9,10-Epoxy-18-hydroxystearate (rxn16291; gapfilling)
H2O + 9,10-Epoxy-18-hydroxystearate <=> 9,10,18-Trihydroxystearate (rxn16304; gapfilling)
Long-chain aldehyde <=> CO + RH (rxn16308; gapfilling)
RH <=> Secondary alcohol (rxn16309; gapfilling)
Secondary alcohol => 2 H+ + Ketone (rxn16310; gapfilling)
Ketone <=> Diketone (rxn16311; gapfilling)
2 NADPH + 2 H+ + Long-chain acyl-CoA <=> 2 NADP + CoA + 1-Alcohol (rxn16312; gapfilling)
Long-chain acyl-CoA <=> Wax ester (rxn16316; gapfilling)
16-Hydroxypalmitate => 2 H+ + 16-Oxo-palmitate (rxn16286; gapfilling)
16-Oxo-palmitate => Hexadecanedioate (rxn16295; gapfilling)
NADPH + O2 + H+ + 16-Hydroxypalmitate => H2O + NADP + 10,16-Dihydroxyhexadecanoic acid (rxn16298; gapfilling)
NADPH + O2 + H+ + 9,10-Dihydroxystearate => H2O + NADP + 9,10,18-Trihydroxystearate (rxn16299; gapfilling)
NADPH + O2 + H+ + 9,10-Dihydroxystearic acid => H2O + NADP + 9,10,18-Trihydroxystearate (rxn16300; gapfilling)
NADPH + O2 + H+ + (9S,10S)-9,10-Dihydroxyoctadecanoate => H2O + NADP + 9,10,18-Trihydroxystearate (rxn16301; gapfilling)
Lipid hydroperoxide + 18-Hydroxyoleate => Alcohol + 9,10-Epoxy-18-hydroxystearate (rxn16303; gapfilling)
H2O + cis-9,10-Epoxystearic acid <=> 9,10-Dihydroxystearate (rxn16305; gapfilling)
H2O + cis-9,10-Epoxystearic acid <=> 9,10-Dihydroxystearic acid (rxn16306; gapfilling)
H2O + cis-9,10-Epoxystearic acid <=> (9S,10S)-9,10-Dihydroxyoctadecanoate (rxn16307; gapfilling)